KIN2 (SGD:S000004086)
GO-CAM causal activity model. Organism: Saccharomyces cerevisiae S288C.

Annotated activities:
- KIN2 acts in positive regulation of exocytosis [genetic interaction: PMID 15563607]
- KIN2 acts in positive regulation of IRE1-mediated unfolded protein response [genetic interaction: PMID 25348718]
- KIN2 has protein kinase activity [high throughput direct assay: PMID 16319894]
- KIN2 has protein serine/threonine kinase activity [direct assay: PMID 8203145]
Other statements:
- KIN2 (located in cellular bud neck) [direct assay: PMID 27096577]
- KIN2 (located in cellular bud tip) [direct assay: PMID 27096577]
- KIN2 (located in plasma membrane) [direct assay: PMID 8020610]